(13S)-13-Dihydrodaunorubicin
KEGG compound C12433
Also called: Daunorubicinol; 13-Dihydrodaunorubicin

Properties
  Formula: C27H31NO10
  Exact mass: 529.1948
  Mol weight: 529.53

Reactions
  Daunorubicin <=> (13S)-13-Dihydrodaunorubicin (R06694)

Pathways
  Biosynthesis of type II polyketide products (map01057)
  Biosynthesis of secondary metabolites (map01110)

Classification
  Lipids > PK  Polyketides > PK13 Aromatic polyketides > PK1305 Anthracyclinones

Cross-references
  CAS: 28008-55-1
  PubChem: 582823
  LIPIDMAPS: LMPK13050005
  NIKKAJI: J86.140E
